Reaction: Cellulose (beta-1,4-glucan) + UDP + H2O = UDP-alpha-D-glucose + D-glucose
Not balanced or not checked.
Compounds:
- Cellulose (beta-1,4-glucan) (MNXM1092588; biggM:b14glucan)
- UDP (MNXM1102128; chebi:58223), C9H11N2O12P2, charge -3, SMILES O=C1C=CN([C@@H]2O[C@H](COP(=O)([O-])OP(=O)([O-])[O-])[C@@H](O)[C@H]2O)C(=O)N1
- H2O (WATER; mnx:WATER), H2O, charge 0, SMILES [H]O[H]
- UDP-alpha-D-glucose (MNXM1364019; chebi:58885), C15H22N2O17P2, charge -2, SMILES O=C1C=CN([C@@H]2O[C@H](COP(=O)([O-])OP(=O)([O-])O[C@H]3O[C@H](CO)[C@@H](O)[C@H](O)[C@H]3O)[C@@H](O)[C@H]2O)C(=O)N1
- D-glucose (MNXM1364061; chebi:4167), C6H12O6, charge 0, SMILES OC[C@H]1OC(O)[C@H](O)[C@@H](O)[C@@H]1O

The same reaction in each source database:
- BiGG: H+ + H2O H2O + UDP C9H11N2O12P2 + Cellulose (beta-1,4-glucan) = D-Glucose + UDPglucose

Names: Cellulose synthase

Source identifiers: BiGG CELLSYN
MetaNetX MNXR155194
